oprk1 (ZFIN:ZDB-GENE-030729-1)
GO-CAM causal activity model. Organism: Danio rerio.

Annotated activities:
- oprk1 has peptide binding [PMID 16842913]